One subsystem of hp26695 (BioModels MODEL2404260001), a genome-scale metabolic model of an unnamed organism: 2 reactions and 1 gene.
The model assigns no subsystems; reactions are grouped by the KEGG pathway of their KEGG reaction, so a group may be only a fragment of its pathway.

1. Glycerol kinase, EC 2.7.1.30
   Glycerol + ATP C10H12N5O13P3 => ADP C10H12N5O10P2 + Glycerol 3-phosphate + H+  (cytosol)

2. aglp acyltransferase, EC 2.3.1.51
   1 Acyl sn glycerol 3 phosphate C1920H3622O700P100 <=> Phosphatidic acid Hp specific + CoA  (cytosol)
   Genes: plsC [HP1348]

Subsystem: Glycerolipid metabolism